Schematic presentation of a major signaling pathway frequently affected in many different cell types of different species in response to altered gravity, mechanical stress, or infection
Gravitational Experimental Platform for Animal Models, a New Platform at ESA’s Terrestrial Facilities to Study the Effects of Micro- and Hypergravity on Aquatic and Rodent Animal Models. Julie Bonnefoy, et al. Int J Mol Sci. 2021 Mar;22(6):2961. PMC7998548, F9

Schematic presentation of a major signaling pathway frequently affected in many different cell types of different species in response to altered gravity, mechanical stress, or infection. NF-κB: nuclear factor-kappa B; I-κB: inhibitor of κB; TLR: Toll-like receptor.

Candidate Homo sapiens genes, from OCR of the figure and alias matching: TLR1, TLR3, TLR4, TLR5, TLR6, TLR8, TLR9, TLR2, TLR7, TLR10, NFKB1, NFKB2, REL, RELA, RELB
